MNXR146963: acyl-lysine deacylase

Reaction: L-lysine (MNXM1364268) + a carboxylate (MNXM739617) = an N(6)-acyl-L-lysine (MNXM5227) + H2O (WATER)
Not balanced or not checked.
EC numbers: 3.5.1.17 (acyl-lysine deacylase)

The same reaction in each source database:
- MetaCyc ACYL-LYSINE-DEACYLASE-RXN: an N6-acyl-L-lysine + H2O => a carboxylate + L-lysine
